CCDC86 (coiled-coil domain containing 86)
Signalling relations curated in SPIKE. Organism: Homo sapiens.

Upstream: ATR regulates (effect not stated) CCDC86 by phosphorylation. Stokes et al (Comb Lab) [Stokes 2007, PMID 18077418]
Interacts with: DLST (Y2H) [PMID 16169070, 17145710]